GTSE1-DT (Homo sapiens): relations recorded in Comparative Toxicogenomics Database

GTSE1-DT is affected by dioxygen [PMID 24236059].